# cyclic 2,3-diphosphoglycerate phosphohydrolyase
KEGG reaction R12749

Equation
Cyclic 2,3-bisphospho-D-glycerate + H2O <=> 2,3-Bisphosphoglycerate

Compounds
- H2O (C00001, H2O)
- 2,3-Bisphosphoglycerate (C03339, C3H8O10P2)
- Cyclic 2,3-bisphospho-D-glycerate (C06189, C3H6O9P2)

Enzymes
- cyclic 2,3-diphosphoglycerate hydrolase (EC 3.1.4.61)
